(S)-8-Oxocitronellyl enol
KEGG compound C22225

Properties
Formula: C10H16O2
Exact mass: 168.115
Mol weight: 168.2328

Reactions
(6E)-8-Oxogeranial + NADH + H+ <=> (S)-8-Oxocitronellyl enol + NAD+ (R12517, EC 1.3.1.122)
(6E)-8-Oxogeranial + NADPH + H+ <=> (S)-8-Oxocitronellyl enol + NADP+ (R12518, EC 1.3.1.122)
(S)-8-Oxocitronellyl enol <=> cis-trans-Nepetalactol (R12520, EC 5.5.1.34)
(S)-8-Oxocitronellyl enol <=> (+)-cis,cis-Nepetalactol (R12521, EC 5.5.1.35)

Pathways
Monoterpenoid biosynthesis (map00902)
Metabolic pathways (map01100)
Biosynthesis of secondary metabolites (map01110)

Cross-references
PubChem: 405226416
